Organism: Thiobacillus denitrificans (strain ATCC 25259 / T1)

Sub-pathway: 7,8-dihydroneopterin triphosphate from GTP
Step 1 of 1: GTP cyclohydrolase FolE2, gene folE2 (Tbd_0878), UniProt Q3SKF2, EC 3.5.4.16
  GTP + H2O = 7,8-dihydroneopterin 3'-triphosphate + formate + H(+) [RHEA:17473]
  Function: Converts GTP to 7,8-dihydroneopterin triphosphate.
  Evidence for the pathway: by sequence model

Pathway: 7,8-dihydroneopterin triphosphate biosynthesis (cofactor biosynthesis) in Thiobacillus denitrificans (strain ATCC 25259 / T1).
